XRN1, TRL1 and XRN1 are involved in No-Go Decay of mRNAs
Organism: Saccharomyces cerevisiae S288C
Type: Gene Ontology causal activity model
Gene products: DXO1, TRL1, XRN1

Activities:
1. activity of XRN1 [mutant phenotype: PMID 31913314]
   is causally upstream of or within nuclear-transcribed mRNA catabolic process, no-go decay [mutant phenotype: PMID 31913314]

2. activity of DXO1 [genetic interaction: PMID 31913314]
   is causally upstream of or within nuclear-transcribed mRNA catabolic process, no-go decay [genetic interaction: PMID 31913314]

3. activity of TRL1 [mutant phenotype: PMID 31913314]
   is causally upstream of or within nuclear-transcribed mRNA catabolic process, no-go decay [mutant phenotype: PMID 31913314]